Possible Homo sapiens genes, matched automatically to the figure's text: CDA, UCK2, CMPK1, DHODH, CAD, UMPS

Caption: De Novo and Salvage Biosynthesis of Pyrimidine Nucleotides for Host and Viral RNA SynthesisGSK983 is a DHODH inhibitor. Genes that sensitize cells to GSK983 are highlighted in yellow boxes. Reactions shown with blue arrows comprise the de novo biosynthetic pathway, whereas those with red arrows comprise the salvage pathway. CAD, carbamoyl-phosphate synthetase 2, aspartate transcarbamylase, and dihydroorotase; CDA, cytidine deaminase; CMPK1, uridine monophosphate/cytidine monophosphate kinase 1; CTPS, CTP synthetase; DHODH, dihydroorotate dehydrogenase; NDPK, nucleoside diphosphate kinase; UCK2, uridine/cytidine kinase 2; UMPS, uridine monophosphate synthase.
Paper: Enhancing the Antiviral Efficacy of RNA-Dependent RNA Polymerase Inhibition by Combination with Modulators of Pyrimidine Metabolism. Qi Liu, et al. Cell Chem Biol. 2020 Jun 18;27(6):668-677.e9. PMC7241336, F1
Pathway figure: De Novo and Salvage Biosynthesis of Pyrimidine Nucleotides for Host and Viral RNA SynthesisGSK983 is a DHODH inhibitor
